L-proline degradation into L-glutamate in Bacillus mycoides (strain KBAB4) (Bacillus weihenstephanensis)

Class: Amino-acid degradation

Sub-pathway: L-glutamate from L-proline
Step 2 of 2: 1-pyrroline-5-carboxylate dehydrogenase, gene rocA (BcerKBAB4_0290), UniProt A9VRG6, EC 1.2.1.88
  L-glutamate 5-semialdehyde + NAD(+) + H2O = L-glutamate + NADH + 2 H(+) [RHEA:30235]
  Evidence for the pathway: by sequence model
